Receptor: Gabra2
Organism: Mus musculus
Protein name: Gamma-aminobutyric acid receptor subunit alpha-2

Ligands in cell-cell communication lists:
- Allopregnanolone: listed by MEBOCOST; metabolite receptor
- GABA (made or released through Gad1+Gad2+Slc32a1): listed by NeuronChatDB; Neurotransmitter
- Nptn (Neuroplastin): listed by NicheNet v1; predicted
- Tetrahydrodeoxycorticosterone: listed by MEBOCOST; metabolite receptor
- Zinc: listed by MEBOCOST; metabolite receptor
- gamma-Aminobutyric acid: listed by MEBOCOST; metabolite receptor